Butonate
KEGG compound C18967

## Properties
  Formula: C8H14Cl3O5P
  Exact mass: 325.9644
  Mol weight: 327.5265

## Comment
  Same as: D03194

## Cross-references
  CAS: 126-22-7
  PubChem: 124489639
  ChEBI: 82106
